Organism: Homo sapiens
Modification: deacetylation

Substrates and sites (the sources may list a subunit or partner of the modifying enzyme):
1. FLI1: Lys380 [SIGNOR; PMID 24058639]
2. TP53: Lys373 [HPRD; PMID 10777477]; Lys382 [HPRD; PMID 10777477]

Enzyme: HDAC1
Protein name: Histone deacetylase 1